Efp-dependent proteins

Organism: Bacillus subtilis 168
Source: SubtiWiki functional category

Parent categories: Groups of genes

Genes and their functions:
- besA (BSU_32010): iron acquisition
- cotA (BSU_06300): resistance of the spore
- ctaD (BSU_14900): respiration
- dppD (BSU_12950): uptake of dipeptides
- fmt (BSU_15730): formylation of Met-tRNA(fMet)
- ggt (BSU_18410): degradation of poly-glutamate capsules
- glmR (BSU_34760): regulation of carbon partitioning between central metabolism and peptidoglycan biosynthesis, localization of PBP1
- gltA (BSU_18450): glutamate biosynthesis and control of glutamate degradation
- gmuC (BSU_05830): glucomannan uptake and phosphorylation
- kdgT (BSU_22090): utilization of galacturonic acid
- recJ (BSU_27620): replication fork maintenance
- rhgL (BSU_06960): unknown
- sigE (BSU_15320): transcription of sporulation genes (early mother cell)
- sndA (BSU_29290): utilization of S-methyl-cysteine
- spo0A (BSU_24220): initiation of sporulation
- spoIIP (BSU_25530)
- topA (BSU_16120): relaxation of negatively supercoiled DNA behind RNA polymerase
- valS (BSU_28090): translation
- xkdJ (BSU_12640): unknown
- ybfO (BSU_02310): unknown
- ycxA (BSU_03530): unknown
- ydgB (BSU_05570): spore germination
- yhjG (BSU_10500): unknown
- yitG (BSU_10980): unknown
- ykwB (BSU_13940): unknown
- ylxX (BSU_15260): unknown
- yodT (BSU_19740): unknown
- yomQ (BSU_21260): unknown
- yonJ (BSU_21070): unknown
- yqbA (BSU_26180): unknown
- yqjN (BSU_23810): unknown
- ytcC (BSU_30880): lipopolysaccharide biosynthesis
- ytcP (BSU_30170): uptake of polygalacturonan and rhamnogalacturonan
- yvdQ (BSU_34510): protection of the spore
- yyaN (BSU_40800): unknown
